Kinetic measurements of one enzymatic reaction
Mycoplasma pneumoniae: 5-formyltetrahydrofolate cyclo-ligase (EC 6.3.3.2), MPN_348 (P75430). Source: Structural and functional characterization of a 5,10-methenyltetrahydrofolate synthetase from Mycoplasma pneumoniae (GI: 13508087) (PMID 16104022).
  forward direction; cofactor Mg2+; rate law Hill Cooperativity; recombinant; pH 6, 37 °C; Vmax 4.5e-05 ± 3.333e-06 mol s^-1 g^-1, concentration(Mg2+) 0.01 M, concentration(5-Formyltetrahydrofolate) 0 to 0.0016 M, concentration(unknown compound) 0.001 mg/ml, concentration(ATP) 0.005 M, Hill coefficient(5-Formyltetrahydrofolate) 1.93, kcat 0.94 ± 0.07 s^-1, Km(5-Formyltetrahydrofolate) 0.0001645 ± 1.89e-05 M
  forward direction; cofactor Mg2+; rate law Michaelis-Menten; recombinant; pH 6, 37 °C; concentration(ATP) 0 to 0.002 M, concentration(5-Formyltetrahydrofolate) 0.0005 M, Vmax 4.733e-05 ± 1.667e-06 mol s^-1 g^-1, Km(ATP) 0.0001662 ± 1.59e-05 M, concentration(unknown compound) 0.001 mg/ml, kcat 0.99 ± 0.03 s^-1, concentration(Mg2+) 0.01 M
  forward direction; cofactor Mg2+; rate law Product inhibition; recombinant; pH 6, 37 °C; Ki(Phosphate) 0.00212 M, concentration(Phosphate) 0 to 0.2 M, concentration(5-Formyltetrahydrofolate) 0.0005 M, concentration(ATP) 0.005 M, concentration(Mg2+) 0.01 M
  forward direction; inhibited by Sulfate; cofactor Mg2+; rate law Inhibition; recombinant; pH 6, 37 °C; Ki(Sulfate) 0.0142 M, concentration(Mg2+) 0.01 M, concentration(Sulfate) 0 to 0.2 M, concentration(ATP) 0.005 M, concentration(5-Formyltetrahydrofolate) 0.0005 M
Mycoplasma pneumoniae: 5-formyltetrahydrofolate cyclo-ligase (EC 6.3.3.2), MPN_348 (P75430). Source: Investigations of the roles of arginine 115 and lysine 120 in the active site of 5,10-methenyltetrahydrofolate synthetase from Mycoplasma pneumoniae (PMID 18473156).
  forward direction; rate law Michaelis-Menten; recombinant; pH 6, 37 °C; concentration(ATP) 0.001 M, concentration(5-Formyltetrahydrofolate) 5e-07 to 3.2e-05 M, kcat 0.79 ± 0.04 s^-1, Km(5-Formyltetrahydrofolate) 2.5e-06 ± 3e-07 M
  forward direction; rate law Michaelis-Menten; recombinant; pH 6, 37 °C; kcat 1 ± 0.1 s^-1, Km(ATP) 7.6e-05 ± 9e-06 M, concentration(5-Formyltetrahydrofolate) 0.0002 M, concentration(ATP) 2.5e-05 to 0.004 M
  forward direction; concentration(ATP) 2.5e-05 to 0.004 M, Km(ATP) 0.0012 ± 2e-06 M, concentration(5-Formyltetrahydrofolate) 0.0002 M, kcat 1.7 ± 0.1 s^-1
  forward direction; concentration(ATP) 0.001 M, Km(5-Formyltetrahydrofolate) 7.1e-06 ± 1.5e-06 M, kcat 1.3 ± 0.2 s^-1, concentration(5-Formyltetrahydrofolate) 5e-07 to 3.2e-05 M
Saccharomyces cerevisiae: 5-formyltetrahydrofolate cyclo-ligase (EC 6.3.3.2).
  forward direction; rate law Michaelis-Menten; recombinant; pH 7, 30 °C; concentration(ATP) 0.001 M, concentration(unknown compound) 0.00167 mg/ml, Km(5-Formyltetrahydrofolate) 3.3e-05 M, concentration(5-Formyltetrahydrofolate) 1e-06 to 0.0005 M
Saccharomyces cerevisiae: 5-formyltetrahydrofolate cyclo-ligase (EC 6.3.3.2), FAU1 (P40099). Source: Cloning and characterization of methenyltetrahydrofolate synthetase from Saccharomyces cerevisiae (PMID 11923304).
  forward direction; rate law Michaelis-Menten; recombinant; pH 7, 30 °C; concentration(unknown compound) 0.00167 mg/ml, Km(ATP) 4.3e-05 M, concentration(ATP) 2.5e-05 to 0.005 M, concentration(5-Formyltetrahydrofolate) 0.0005 M

Reaction: ATP + 5-Formyltetrahydrofolate <-> ADP + Phosphate + 5,10-Methenyltetrahydrofolate (SABIO-RK)